One subsystem of Canto-Encalada2022-FBA of simultaneous degradation of ammonia and pollutants (BioModels BIOMD0000001061), a genome-scale metabolic model of Nitrosomonas europaea: 2 reactions and 2 genes.
The model assigns no subsystems; reactions are grouped by the KEGG pathway of their KEGG reaction, so a group may be only a fragment of its pathway.

- H2O + 2 NAD+ + UDPglucose -> 3 H+ + 2 NADH + UDP-D-glucuronate in the cytosol. UDPglucose 6-dehydrogenase (EC 1.1.1.22), encoded by ALW85_RS07015.
- ATP + D-Glucose 1-phosphate + H+ -> Diphosphate + ADPglucose in the cytosol. Glucose-1-phosphate adenylyltransferase (EC 2.7.7.27), encoded by ALW85_RS10575.

Subsystem: Starch and sucrose metabolism